Regulon: L19_leader regulon
Species: Clostridium beijerincki NCIMB 8052
Database: RegPrecise 3
Biological process: Ribosome biogenesis
Regulator family: RF00556
Regulog: L19_leader - Clostridiaceae
Regulator type: RNA regulatory element
Size: 1 genes in 1 operons
Method: comparative genomics reconstruction; positions are relative to the first gene's start codon

Regulated operons:
Operon rplS
  Element: GGGCGTTCCGCTGTC... at -64 (score 27.3)
  rplS (Cbei_1180): LSU ribosomal protein L19p
